Target: TRA
Organism: Homo sapiens
Identifier: P0DSE1
Protein name: M1-specific T cell receptor alpha chain

Regulation collected from pathway and interaction resources:
1. ETS1 (Protein C-ets-1) induces transcription of TRA [RegNetwork, TRED, TRRUST, DoRothEA confidence A; PMID 1535773, 2237431]
2. GATA3 (Trans-acting T-cell-specific transcription factor GATA-3) regulates transcription of TRA [TRRUST, DoRothEA confidence D; PMID 11385613]
3. POU2F1 (POU domain, class 2, transcription factor 1) regulates transcription of TRA [RegNetwork, TRED, TRRUST, DoRothEA confidence A; PMID 11385613]
4. POU2F2 (POU domain, class 2, transcription factor 2) regulates transcription of TRA [RegNetwork, TRED, TRRUST, DoRothEA confidence A; PMID 11385613]
5. SP2 (Transcription factor Sp2) regulates transcription of TRA [TRRUST, DoRothEA confidence D; PMID 1341900]
6. SP3 (Transcription factor Sp3) regulates transcription of TRA [TRRUST, DoRothEA confidence D; PMID 1341900]
7. hsa-miR-193;hsa-miR-193a targets the mRNA of TRA [miRTarBase; PMID 34288281]

Intercellular roles and location: plasma membrane, plasma membrane transmembrane, receptor, transmembrane
NetPath pathways: T Cell Receptor (TCR)